Text mining of the figure suggests these Homo sapiens genes: MIR191, IARS1, IRS1, IRS2, IRS4, AKT1, AKT2, AKT3, PIK3CA, PIK3CB, PIK3CD, PIK3CG, PIK3R3, PIK3R4, PIK3R5, PIK3R6, PIK3R1, PIK3R2, MAPK1, MAPK3, MAPK11, MAPK12, MAPK13, MAPK14, MAPK8, MAPK9, MAPK10, NFKB1, SLC2A1, NLRP3, PDX1, PDHX, MIR29A

Caption: Molecular mechanisms underlying hyperglycemic effects of As exposure. As exposure was shown to induce β-cell dysfunction and death through ferroptosis, resulting in reduced insulin production. Alteration of IR/IRS/PI3K/Akt signaling pathway upon As exposure was shown to inhibit insulin signaling, thus resulting in insulin resistance. As-induced ROS overproduction was also shown to promote NF-κB and MAPK activation with subsequent NLRP3 inflammasome activation and gasdermin D-dependent pyroptosis that is considered as a potential player in the development of both insulin resistance and insulin deficiency. Activation of endoplasmic reticulum (ER) stress upon As exposure also promote inflammasome activation. In addition, recent findings demonstrated that that As-induced β-cell dysfunction may be mediated by up-regulation of miR-29a, miR-146, and miR-209 expression. The effects of the latter are at least partially associated with inhibition of transcriptional factor PDX1 expression. In addition, metalloid-induced miR-191 up-regulation significantly contributes to inhibition of IRS1/PI3K/Akt pathway. Different colors (pink, grey, blue, yellow) are indicative of distinct pathways for better visualization. Red and blue arrows show the increase and decrease effects
Paper: Association between Heavy Metals, Metalloids and Metabolic Syndrome: New Insights and Approaches. Airton C. Martins, et al. Toxics. 2023 Aug;11(8). PMC10459190, F3
Pathway figure: Molecular mechanisms underlying hyperglycemic effects of As exposure
